A lipid-related gene of Mus musculus (LIPID MAPS Proteome Database).

Function: Binds to the Fc region of immunoglobulins epsilon. High affinity receptor. Responsible for initiating the allergic response. Binding of allergen to receptor-bound IgE leads to cell activation and the release of mediators (such as histamine) responsible for the manifestations of allergy. The same receptor also induces the secretion of important lymphokines.
Induction: Exhibits night/day variations with an increased expression at night in the pineal gland. {ECO:0000269 PubMed:17728245}.
Similarity: Contains 2 Ig-like (immunoglobulin-like) domains. {ECO:0000305}.
Subcellular Location: Cell membrane; Single-pass type I membrane protein.
Subunit: Tetramer of an alpha chain, a beta chain, and two disulfide linked gamma chains.
Tissue Specificity: Expressed in bone marrow mast cells, as well as in the pineal gland at night. {ECO:0000269 PubMed:17728245}.
KEGG pathways: Asthma; Fc epsilon RI signaling pathway
GO function: IgE binding (IDA); IgE receptor activity (IDA)
GO process: activation of JUN kinase activity (IDA); activation of MAPK activity (IDA); cell surface receptor signaling pathway (IDA); Fc-epsilon receptor signaling pathway (IDA); leukotriene biosynthetic process (IDA); positive regulation of calcium-mediated signaling (IDA); positive regulation of granulocyte macrophage colony-stimulating factor biosynthetic process (IDA); positive regulation of interleukin-3 biosynthetic process (IDA); positive regulation of mast cell degranulation (IDA); positive regulation of peptidyl-tyrosine phosphorylation (IDA); positive regulation of type I hypersensitivity (IMP); serotonin secretion (IDA); signal transduction (IDA)
GO component: external side of plasma membrane (IDA); integral component of plasma membrane (IDA); membrane raft (TAS)
Domains: Immunoglobulin subtype; Immunoglobulin-like domain; Immunoglobulin-like fold

Together, these records describe Fcer1a, Fc receptor, IgE, high affinity I, alpha polypeptide (Mus musculus).